MNXR206059: reaction in the MetaNetX namespace

Reaction: NADH + D-mannopyranuronic acid + H(+) = Isohexonic acid + NAD(+)
Mass and charge balanced.
Compounds:
- NADH (MNXM10; chebi:57945), C21H27N7O14P2, charge -2, SMILES NC(=O)C1=CN([C@@H]2O[C@H](COP(=O)([O-])OP(=O)([O-])OC[C@H]3O[C@@H](N4C=NC5=C4N=CN=C5N)[C@H](O)[C@@H]3O)[C@@H](O)[C@H]2O)C=CC1
- D-mannopyranuronic acid (MNXM1105766; chebi:79047), C6H10O7, charge 0, SMILES O=C(O)[C@H]1OC(O)[C@@H](O)[C@@H](O)[C@@H]1O
- H(+) (MNXM1; mnx:PROTON), H, charge 1, SMILES [H+]
- Isohexonic acid (MNXM1370429; chebi:192972), C6H12O7, charge 0, SMILES O=C(O)C(O)C(O)C(O)C(O)CO
- NAD(+) (MNXM8; chebi:57540), C21H26N7O14P2, charge -1, SMILES NC(=O)C1=CC=C[N+]([C@@H]2O[C@H](COP(=O)([O-])OP(=O)([O-])OC[C@H]3O[C@@H](N4C=NC5=C4N=CN=C5N)[C@H](O)[C@@H]3O)[C@@H](O)[C@H]2O)=C1

The same reaction in each source database:
- VMH MANNURRx: Nicotinamide adenine dinucleotide + D-Mannonate => h + Nicotinamide adenine dinucleotide - reduced + D-Mannuronic acid
